chorismate lyase / 3-hydroxybenzoate synthase
KEGG ortholog K18240
Symbol: xanB2
EC: 4.1.3.40, 4.1.3.45

Reactions catalysed
  4-Hydroxybenzoate + Pyruvate <=> Chorismate (R01302)
  Chorismate <=> 3-Hydroxybenzoate + Pyruvate (R10597)

Pathways
  Ubiquinone and other terpenoid-quinone biosynthesis (map00130)
  Phenylalanine, tyrosine and tryptophan biosynthesis (map00400)
  Metabolic pathways (map01100)
  Biosynthesis of secondary metabolites (map01110)
  Biosynthesis of cofactors (map01240)

Modules
  Ubiquinone biosynthesis, prokaryotes, chorismate (+ polyprenyl-PP) => ubiquinol (M00117)
  Ubiquinone biosynthesis, O2-independent, prokaryotes, chorismate (+ polyprenyl-PP) => ubiquinol (M00989)

Functional classification
  Enzymes > 4. Lyases > 4.1  Carbon-carbon lyases > 4.1.3  Oxo-acid-lyases > 4.1.3.40  chorismate lyase
  Enzymes > 4. Lyases > 4.1  Carbon-carbon lyases > 4.1.3  Oxo-acid-lyases > 4.1.3.45  3-hydroxybenzoate synthase

References
  Zhou L et al. The diffusible factor synthase XanB2 is a bifunctional chorismatase that links the shikimate pathway to ubiquinone and xanthomonadins biosynthetic pathways. Mol Microbiol 87:80-93 (2013) doi:10.1111/mmi.12084
